MNXR202844: reaction in the MetaNetX namespace

Reaction: S-adenosyl-L-homocysteine (MNXM1102167) + a 5'-end (N(2),N(2),N(7)-trimethyl 5'-triphosphoguanosine)-ribonucleoside in snRNA (MNXM1563442) = S-adenosyl-L-methionine (MNXM1363767) + a 5'-end (N(2),N(7)-dimethyl 5'-triphosphoguanosine)-ribonucleoside in snRNA (MNXM1563440)
Not balanced or not checked.
Compounds:
- S-adenosyl-L-homocysteine (MNXM1102167; chebi:57856), C14H20N6O5S, charge 0, SMILES NC1=NC=NC2=C1N=CN2[C@@H]1O[C@H](CSCC[C@H]([NH3+])C(=O)[O-])[C@@H](O)[C@H]1O
- a 5'-end (N(2),N(2),N(7)-trimethyl 5'-triphosphoguanosine)-ribonucleoside in snRNA (MNXM1563442; rheaG:19089)
- S-adenosyl-L-methionine (MNXM1363767; chebi:59789), C15H23N6O5S, charge 1, SMILES C[S+](CC[C@H]([NH3+])C(=O)[O-])C[C@H]1O[C@@H](N2C=NC3=C2N=CN=C3N)[C@H](O)[C@@H]1O
- a 5'-end (N(2),N(7)-dimethyl 5'-triphosphoguanosine)-ribonucleoside in snRNA (MNXM1563440; rheaG:19087)

The same reaction in each source database:
- Rhea 78479: a 5'-end (N(2),N(7)-dimethyl 5'-triphosphoguanosine)-ribonucleoside in snRNA + S-adenosyl-L-methionine = a 5'-end (N(2),N(2),N(7)-trimethyl 5'-triphosphoguanosine)-ribonucleoside in snRNA + S-adenosyl-L-homocysteine + H(+)
